MNXR117674: RXN-12645.c

Reaction: 3-oxosphinganine + NADPH = NADP(+) + Safingol ( L-threo-sphinganine)
Mass and charge balanced.
Compounds:
- 3-oxosphinganine (MNXM559; chebi:58299), C18H38NO2, charge 1, SMILES CCCCCCCCCCCCCCCC(=O)[C@@H]([NH3+])CO
- NADPH (MNXM738702; chebi:57783), C21H26N7O17P3, charge -4, SMILES NC(=O)C1=CN([C@@H]2O[C@H](COP(=O)([O-])OP(=O)([O-])OC[C@H]3O[C@@H](N4C=NC5=C4N=CN=C5N)[C@H](OP(=O)([O-])[O-])[C@@H]3O)[C@@H](O)[C@H]2O)C=CC1
- NADP(+) (MNXM5; chebi:58349), C21H25N7O17P3, charge -3, SMILES NC(=O)C1=CC=C[N+]([C@@H]2O[C@H](COP(=O)([O-])OP(=O)([O-])OC[C@H]3O[C@@H](N4C=NC5=C4N=CN=C5N)[C@H](OP(=O)([O-])[O-])[C@@H]3O)[C@@H](O)[C@H]2O)=C1
- Safingol ( L-threo-sphinganine) (MNXM727136; chebi:179060), C18H39NO2, charge 0, SMILES CCCCCCCCCCCCCCC[C@H](O)[C@@H](N)CO
EC numbers: 1.1.1.102 (3-dehydrosphinganine reductase)

The same reaction in each source database:
- MetaCyc RXN-12645: L-threo-sphinganine + NADP+ <= 3-dehydrosphinganine + NADPH + H+
- ModelSEED rxn23074 (RXN-12645.c): NADP + L-threo-DHS = NADPH + H+ + 3-Dehydrosphinganine
- ModelSEED rxn23075 (RXN-12645.r): NADP + L-threo-DHS = NADPH + H+ + 3-Dehydrosphinganine
